Pathway figure: Microarray Analysis in a Cell Death Resistant Glioma Cell Line to Identify Signaling Pathways and Novel Genes Controlling Resistance and Malignancy
Paper: Microarray Analysis in a Cell Death Resistant Glioma Cell Line to Identify Signaling Pathways and Novel Genes Controlling Resistance and Malignancy. Janina Seznec, et al. Cancers (Basel). 2011 Sep;3(3):2827-2843. PMC3759173, F3a
Text mining of the figure suggests these Homo sapiens genes: TRBV20OR9-2, TRA, TRB, TRD, TRG, LCN2, EMP1, RYR2, ANK2, TNFRSF19, HLA-DRB1, HLA-DRB4, NFKB1, RELA, RELB, REL, NFKB2, HLA-DRA, LY96, CHUK, IKBKB, IKBKG, IKBKE, TBK1, HLA-C, HLA-DMB, HLA-DMA, HLA-DOA, SERPINB7, CRADD, MAP3K7, KYNU, OMA1, NFKBIZ

Caption: The NF-κB pathway and subcellular localization of differentially regulated genes connected with NF-κB: Within the NF-κB signaling pathway a total of 26 genes were differentially expressed in Group 1 (a); whereas 27 genes were shown to be regulated in Group 2 (b). (Green marks indicate upregulation, red marks downregulation of the respective mRNA in 229R cells.)
